tibolone
Homo sapiens, Comparative Toxicogenomics Database, MeSH C027385

Tibolone results in increased expression of mRNA:
- CLEC4E, FKBP5, IL13RA1, SMAP2, TLR2, TPST1 (PMID 22217510)

Tibolone results in decreased expression of mRNA:
- PPM1K, TCF7, TRAV5, TRAV8-6, UXS1, ZNF91 (PMID 22217510)

Tibolone results in increased expression of protein:
- F3, SERPINE1 (PMID 16011840)
- CRP (PMID 17882670)

Tibolone metabolite results in increased activity of protein:
- ESR1, ESR2 (PMID 16720731)
- PGR (PMID 16011840)

Tibolone results in increased activity of protein:
- ESR1, ESR2 (PMID 16720731)
- PGR (PMID 16011840)

Tibolone results in decreased expression of protein:
- ICAM1, SELE, VCAM1 (PMID 17882670)

Tibolone metabolite results in increased expression of protein:
- F3, SERPINE1 (PMID 16011840)

Tibolone metabolite results in decreased phosphorylation of protein:
- MAPK1, MAPK3 (PMID 14764805)

Tibolone results in decreased phosphorylation of protein:
- MAPK1, MAPK3 (PMID 14764805)
